Pathway: Calvin cycle
Organism: Synechocystis sp. (strain ATCC 27184 / PCC 6803 / Kazusa)

Class: Carbohydrate biosynthesis

Member: Fructose-1,6-bisphosphatase class 1, gene fbp (slr0952), UniProt P74324, EC 3.1.3.11
  beta-D-fructose 1,6-bisphosphate + H2O = beta-D-fructose 6-phosphate + phosphate [RHEA:11064]
  Cofactors: Mg(2+)
  Location: Cytoplasm
  Evidence for the pathway: by sequence model
Member: Phosphoribulokinase, gene prk (sll1525), UniProt P37101, EC 2.7.1.19
  D-ribulose 5-phosphate + ATP = D-ribulose 1,5-bisphosphate + ADP + H(+) [RHEA:19365]
Member: D-fructose 1,6-bisphosphatase class 2/sedoheptulose 1,7-bisphosphatase, gene slr2094, UniProt P73922, EC 3.1.3.11, 3.1.3.37
  beta-D-fructose 1,6-bisphosphate + H2O = beta-D-fructose 6-phosphate + phosphate [RHEA:11064]
  D-sedoheptulose 1,7-bisphosphate + H2O = D-sedoheptulose 7-phosphate + phosphate [RHEA:17461]
  Cofactors: Mn(2+)
